Differential host transcriptional responses within the acute-phase response pathway in r1918-infected WT, TNFRKO, and IL1RKO mice at 1, 3, and 5 dpi
Genomic Profiling of Tumor Necrosis Factor Alpha (TNF-α) Receptor and Interleukin-1 Receptor Knockout Mice Reveals a Link between TNF-α Signaling and Increased Severity of 1918 Pandemic Influenza Virus Infection  . Sarah E. Belisle, et al. J Virol. 2010 Dec;84(24):12576-12588. PMC3004331, F3

Differential host transcriptional responses within the acute-phase response pathway in r1918-infected WT, TNFRKO, and IL1RKO mice at 1, 3, and 5 dpi. Diagram shows the acute-phase response signaling pathway including cascades initiated through the TNF-α receptor and IL-1 receptor (A) and the IL-6 receptor (B). Molecules in blue were differentially expressed between mouse strains on at least 1 dpi. Molecules outlined in red distinguished the TNFRKO mice from both WT and IL1RKO mice on at least 1 dpi based on posthoc analysis of ANOVA results.

Text mining of the figure suggests these Mus musculus genes: Tradd, Myd88, Rip, Traf6, Ecsit, Lbp, Ahsg, Apoh, Saa, Agt, C3, Fn1, Sod2, Hrg, ras, Stat3, Pdk1, Mtor, Fga, Fgg, Hpx, Hp, Hamp, Cp, F2, Fgb, Vwf, C2
